Organism: Pseudomonas aeruginosa LESB58
EC: 1.1.1.267
Copies in the complex: 2

## Function
Catalyzes the NADP-dependent rearrangement and reduction of 1-deoxy-D-xylulose-5-phosphate (DXP) to 2-C-methyl-D-erythritol 4-phosphate (MEP).

## Reactions catalysed
NADPH + Hydrogen Ion + 1-Deoxy-D-xylulose 5-phosphate => NADP + 2-C-methyl-D-erythritol 4-phosphate

Enzyme or complex: 1-deoxy-D-xylulose 5-phosphate reductoisomerase (dxr, UniProt B7V7G3)